Category: DEAD box helicase
Organism: Homo sapiens
Source: UniProt family, family

Members (60):
1. BRIP1, DDX1, DDX10, DDX11, DDX11L8, DDX12P, DDX17, DDX18, DDX19A, DDX19B, DDX20, DDX21, DDX23, DDX24, DDX25, DDX27, DDX28, DDX31, DDX39A, DDX39B, DDX3X, DDX3Y, DDX4, DDX41, DDX42, DDX43, DDX46, DDX47, DDX49, DDX5, DDX50, DDX51, DDX52, DDX53, DDX54, DDX55, DDX56, DDX59, DDX6, DHX15, DHX16, DHX29, DHX30, DHX32, DHX33, DHX34, DHX35, DHX36, DHX37, DHX38
2. DHX40, DHX57, DHX8, DHX9, EIF4A1, EIF4A2, EIF4A3, FANCM, TDRD9, YTHDC2